duanbanhuain B
Rattus norvegicus, Comparative Toxicogenomics Database, MeSH C570584

Interactions in context:
- duanbanhuain B inhibits the reaction [Glucose results in increased secretion of CCL2 protein] (PMID 22036992)
- duanbanhuain B inhibits the reaction [Glucose results in increased secretion of IL6 protein] (PMID 22036992)
